Actinomycinic monolactone (cpd12349) in ModelSEED biochemistry

formula C62H87N12O17, charge -1, mass 0.0; SMILES Cc1c2oc3c(C)ccc(C(=O)N[C@@H]4C(=O)N[C@H](C(C)C)C(=O)N5CCC[C@H]5C(=O)N(C)CC(=O)N(C)[C@@H](C(C)C)C(=O)O[C@@H]4C)c3nc-2c(C(=O)N[C@@H](C(=O)N[C@@H](C(=O)N2CCC[C@H]2C(=O)N(C)CC(=O)N(C)[C@H](C(=O)[O-])C(C)C)C(C)C)C(C)O)c(N)c1=O; InChIKey RWUXYUFLKBITPJ-SRJGHJCNSA-M

Synonyms: actinomyc-D monolactone

KEGG C03597; MetaCyc ACTINOMYCINIC-MONOLACTONE

Formed in:
- H2O + Actinomycin <=> Actinomycinic monolactone (rxn06462, EC 3.1.1.39)
- H2O + Dactinomycin <=> H+ + Actinomycinic monolactone (rxn43063, EC 3.1.1.39)